MNXR185259: reaction in the MetaNetX namespace

Reaction: an (E)-omega-(methylsulfanyl)alkanal oxime + glutathione + Reduced flavin + O2 = Flavin + a (Z)-1-(glutathion-S-yl)-N-hydroxy-omega-(methylsulfanyl)alkan-1-imine + 2 H2O
Not balanced or not checked.

The same reaction in each source database:
- ModelSEED rxn43602: O2 + GSH + Reduced flavin + CPD-19472 = 2 H2O + H+ + Flavin + CPD-19474
